# SMS
Organism: Homo sapiens
Identifier: P52788
Protein name: Spermine synthase

Regulation collected from pathway and interaction resources:
AR (Androgen receptor) activates SMS [SPIKE; PMID 17721441]
AR (Androgen receptor) induces transcription of SMS [DoRothEA-A, DoRothEA-reviews, HTRIdb, TFactS, DoRothEA confidence A; PMID 15048993, 20610535]
NR1I2 (Nuclear receptor subfamily 1 group I member 2) induces transcription of SMS [HTRI, HTRIdb, DoRothEA confidence D; PMID 19129222]
Binding partners, no direction known: EZH2 [HPRD, SPIKE; PMID 16169070]

Intercellular roles and location: intracellular